A logical model

Compartments: extracellular; cytosol

Species
- TCRlig: symbol S_8; in extracellular; fixed. Ligand of T cell receptor (peptide-MHC complex or antibody) There are multiple ligands that bind to the various T cells. Class I peptide-MHC complexes display to and are recognized by CD8+ T cells. Class II peptide MHC co
- CD8: symbol S_15; in extracellular; fixed. CD8a molecule [Homo sapiens (human)]
- CD45: symbol S_40; in extracellular; fixed. Protein Tyrosine Phosphatase, receptor type, C UniProt ID: P08575
- PAGCsk: symbol S_1; in cytosol; initial 0; levels 0-1. Protein Associated with Glycosphingolipid enriched microdomains and protein tyrosine kinase Csk (C-terminal Src-kinase) PAG UniProt ID: Q9NWQ8 Gene Name: PAG1
- AP1: symbol S_2; in cytosol; initial 0; levels 0-1. AP-1 complex subunit gamma-1 UniProt ID: O43747 Gene Name: JUN Gene ID: 3725
- PKCth: symbol S_3; in cytosol; initial 0; levels 0-1. Protein kinase C theta type UniProt ID: Q04759 Gene Name: PKC
- IkB: symbol S_4; in cytosol; initial 0; levels 0-1. Represents the inhibitor of nuclear factor kappa-B. Inhibitor of nuclear factor kappa-B kinase subunit beta UniProt ID: O14920 Gene Name:&nb
- TCRbind: symbol S_5; in cytosol; initial 0; levels 0-1. binding of the peptide to TCR
- Ca: symbol S_6; in cytosol; initial 0; levels 0-1. Calcium Ion PubChem ID:
- cCbl: symbol S_7; in cytosol; initial 0; levels 0-1. Cas-Br-M (murine) ecotropic retroviral transforming sequence Protein Product Name: Kynurenine--oxoglutarate
- DAG: symbol S_9; in cytosol; initial 0; levels 0-1. Diacylglycerol PubChem ID: 6026790
- PLCg_bind: symbol S_10; in cytosol; initial 0; levels 0-1. PLCg(bind) refers to PLCgamma1 bound to LAT UniProt ID: P19174 Gene Name: PLCG1
- Raf: symbol S_11; in cytosol; initial 0; levels 0-1. RAF1 = v-raf-1 murine leukemia viral oncogene homolog 1
- MEK: symbol S_12; in cytosol; initial 0; levels 0-1. mitogen-activated protein kinase kinase 1 MAP2K5: UniProt Accession ID: Q13163 MAP2K6: UniProt Accession ID: P52564 MAP2K3: UniProt Accession ID: P467
- TCRphos: symbol S_13; in cytosol; initial 0; levels 0-1. ligand for the T Cell Receptor
- SEK: symbol S_14; in cytosol; initial 0; levels 0-1. Also known as MKK4 or MAP2K4. Uniprot ID: P45985
- Calcin: symbol S_16; in cytosol; initial 0; levels 0-1. Calcineurin Heterodimer composed of one catalytic subunit and one regulatory subunit.
- JNK: symbol S_17; in cytosol; initial 0; levels 0-1. MAPK8 = mitogen-activated protein kinase 8 UniProt ID: P45983 Gene Name: MAPK8 Gene ID: 5599 MAPK9 = mitogen-activated protein kinase 9
- Fyn: symbol S_18; in cytosol; initial 0; levels 0-1. FYN oncogene related to SRC, FGR, YES
- Fos: symbol S_19; in cytosol; initial 0; levels 0-1. FBJ murine osteosarcoma viral oncogene homolog UniProt ID: P01100 Gene Name: FOS Gene ID: 2353
- Gads: symbol S_20; in cytosol; initial 0; levels 0-1. Scaffolding protein GRB2-related adapter protein 2 (GADS)
- IKKbeta: symbol S_21; in cytosol; initial 0; levels 0-1. Inhibitor of kappa light polypeptide gene enhancer in B-cells, kinase beta [Homo sapiens(human)]
- Jun: symbol S_22; in cytosol; initial 0; levels 0-1. Transcription factor AP-1, jun proto-oncogene UniProt ID: P05412 Gene Name: JUN Gene ID: 3725
- Nfkb: symbol S_23; in cytosol; initial 0; levels 0-1. nuclear factor of kappa light polypeptide gene enhancer in B-cells 1 & RELA
- SLP76: symbol S_24; in cytosol; initial 0; levels 0-1. Recommended name: Lymphocyte cytosolic protein 2

This is T-Cell Signaling 2006 (SBML model, repository sybila/biodivine-boolean-models).

Publication: PMID 16464248

Background Structural analysis of cellular interaction networks contributes to a deeper understanding of network-wide interdependencies, causal relationships, and basic functional capabilities. While the structural analysis of metabolic networks is a well-established field, similar methodologies have been scarcely developed and applied to signaling and regulatory networks. Results We propose formalisms and methods, relying on adapted and partially newly introduced approaches, which facilitate a structural analysis of signaling and regulatory networks with focus on functional aspects. We use two different formalisms to represent and analyze interaction networks: interaction graphs and (logical) interaction hypergraphs. We show that, in interaction graphs, the determination of feedback cycles and of all the signaling paths between any pair of species is equivalent to the computation of elementary modes known from metabolic networks. Knowledge on the set of signaling paths and feedback loops facilitates the computation of intervention strategies and the classification of compounds into activators, inhibitors, ambivalent factors, and non-affecting factors with respect to a certain species. In some cases, qualitative effects induced by perturbations can be unambiguously predicted from the network scheme. Interaction graphs however, are not able to capture AND relationships which do frequently occur in interaction networks. The consequent logical concatenation of all the arcs pointing into a species leads to Boolean networks. For a Boolean representation of cellular interaction networks we propose a formalism based on logical (or signed) interaction hypergraphs, which facilitates in particular a logical steady state analysis (LSSA). LSSA enables studies on the logical processing of signals and the identification of optimal intervention points (targets) in cellular networks. LSSA also reveals network regions whose parametrization and initial states are crucial for the dynamic behavior. We have implemented these methods in our software tool CellNetAnalyzer (successor of FluxAnalyzer) and illustrate their applicability using a logical model of T-Cell receptor signaling providing non-intuitive results regarding feedback loops, essential elements, and (logical) signal processing upon different stimuli. Conclusion The methods and formalisms we propose herein are another step towards the comprehensive functional analysis of cellular interaction networks. Their potential, shown on a realistic T-cell signaling model, makes them a promising tool. (part 1 of 2)